Reaction class: C1b-C2b:*-*:C1b+C1b-C1b+C2b; C1b-C2b:*-*:C1b+C4a-C2b+C4a
KEGG reaction class RC00720 (atom-type changes at the reaction centre, the different atoms and the matched atoms)

Substrate-product pairs
Hexadecanal / Hexadecenal

Reactions
Hexadecanal + NADP+ <=> Hexadecenal + NADPH + H+ (R02463)
